PRMT6: innate immunity interactions
Curated in InnateDB. Organism: Homo sapiens.

- Methylation reaction involving PIAS1 and PRMT6 (methylation reaction; PRMT6 as enzyme, PIAS1 as enzyme target). enzymatic study, PMID 19136629